Relations of Homo sapiens Glyceric acid 1,3-biphosphate in PathBank, through Pathway Commons
Pathway Commons derived these pairs by rule from the database's reactions. Any PMIDs belong to those reactions, and may not test the pair.

Glyceric acid 1,3-biphosphate is used to produce ATP.
Glyceric acid 1,3-biphosphate reacts with ADP.